LPS lipid A biosynthesis in Streptococcus equi subsp. zooepidemicus (strain ATCC 35246 / C74-63)

Class: Bacterial outer membrane biogenesis

Member: Bifunctional protein GlmU, gene glmU (SeseC_00234), UniProt Q8GQP7, EC 2.7.7.23, 2.3.1.157
  alpha-D-glucosamine 1-phosphate + acetyl-CoA = N-acetyl-alpha-D-glucosamine 1-phosphate + CoA + H(+) [RHEA:13725]
  N-acetyl-alpha-D-glucosamine 1-phosphate + UTP + H(+) = UDP-N-acetyl-alpha-D-glucosamine + diphosphate [RHEA:13509]
  Cofactors: Mg(2+)
  Location: Cytoplasm
  Evidence for the pathway: by sequence model
